Hypergraph representation of the Boolean model for yeast glucose repression
Reconstruction and logical modeling of glucose repression signaling pathways in Saccharomyces cerevisiae. Tobias S Christensen, et al. BMC Syst Biol. 2009;3:7-7. PMC2661888, F3

Hypergraph representation of the Boolean model for yeast glucose repression. A) Overall representation of the main glucose repression pathways, including the Snf1/Mig1 repression pathway and the Snf3/Rgt2 induction pathway. Note how the high degree of cross talk makes it impossible to distinguish between the two pathways. B) The GAL regulatory system. C) The MAL regulatory system. MALT is set to be active by default, since MalT is assumed to be present at a basal level. D) Subset of the network controlled by Sip4 and Cat8. Signaling proteins are represented with purple rectangles, while transcription factors are represented with red rectangles. Accordingly, a post-transcriptional regulatory association is represented with a purple line, while a transcriptional regulatory interaction is represented with a red line. Gene transcripts are represented with green rectangles, and sugar metabolites are depicted by blue ellipses. The description of the representation of logical relations between species is given in the legend of Figure 2. A note about the nomenclature in the hypergraph representation: genes are denoted in uppercase (e.g., MIG1), while protein names include the suffix 'p' (e.g., Mig1p). In the main text, proteins are named similarly, but without the suffix (e.g., Mig1), and genes are in italic uppercase (e.g., MIG1)

Candidate Homo sapiens genes, from OCR of the figure and alias matching: GAL, GALT, CATIP, PCK1
